EC 2.1.1.237: mycinamicin III 3''-O-methyltransferase

Class: Transferases (EC 2.-.-.-) > Transferring one-carbon groups (EC 2.1.-.-) > Methyltransferases (EC 2.1.1.-)
Reaction catalysed:
- mycinamicin III + S-adenosyl-L-methionine = mycinamicin IV + S-adenosyl-L-homocysteine + H(+)
Rhea reactions: mycinamicin III + S-adenosyl-L-methionine = mycinamicin IV + S-adenosyl-L-homocysteine + H(+) (RHEA:31639)
Comments:
- The enzyme is involved in the biosynthesis of mycinamicin macrolide antibiotics.
Cofactors recorded on its proteins: Mg(2+) (1)
Pathways recorded on its proteins:
- Antibiotic biosynthesis; mycinamicin biosynthesis (1)

Swiss-Prot proteins (1 in 1 organisms):
- Micromonospora griseorubida: mycF (Q49492)
